Automatic matches of the figure's words to Homo sapiens gene names (unchecked): ATF4, UBL5, CLPP

Caption: Mitochondria unfolded protein response (UPRmt). In both, mammals and C. elegans, activation of the UPRmt is caused by accumulation of unfolded proteins inside of the mitochondria matrix. Proteolysis of impaired proteins is carried by the effects of the ClpP protease. In C. elegans, export of these peptides to the cytosol is accomplished by HAF-1 which activates ATFS-1 (in C. elegans) or ATF5 (in mammals) to allow nuclear translocation and initiate transcription of this pathway genes. Physiologically, to prevent unnecessary activation of this signaling, ATFS-1 is imported into the mitochondria via the mitochondrial-targeting-sequence (MTS), formed by the translocase of the outer membrane (TOM) and the translocase of the inner membrane (TIM) to allow degradation of ATFS-1 by the protease LON. Furthermore, in C. elegans, translocation to the nucleus of the proteins UBL-5, LIN-65, MET-1 and MET-2 upon UPRmt activation facilitates the binding of ATFS-1 by chromatin remodeling. Ultimately, activation of ATFS-1 and ATF5 induces genes to promote OXPHOS recovery, ROS detoxification, expression of mitochondrial protein import components and upregulation of chaperones and proteases to re-establish mitochondria proteostasis.
Paper: Mitochondrial Quality Control in Age-Related Pulmonary Fibrosis. Willy Roque, et al. Int J Mol Sci. 2020 Jan;21(2):643. PMC7013724, F3
Pathway figure: Mitochondria unfolded protein response (UPRmt)
